dipeptidyl-dipeptidase
EC 3.4.14.6
Class: Hydrolases > Acting on peptide bonds (peptidases) > Dipeptidyl-peptidases and tripeptidyl-peptidases
Also called: dipeptidyl tetrapeptide hydrolase; dipeptidyl ligase; tetrapeptide dipeptidase

## Reaction
Preferential release of dipeptides from a tetrapeptide, e.g. Ala-Gly!Ala-Gly. Acts more slowly on Ala-Ala!Ala-Ala and Gly-Gly!Gly-Gly

## Comment
A thiol-activated peptidase from cabbage (Brassica oleracea). Tetrapeptides are formed from Ala-Ala, Gly-Gly, Ala-Gly and Gly-Ala

## History
EC 3.4.14.6 created 1989

## References
Eng FWHT. Dipeptidyl tetrapeptide hydrolase, a new enzyme with dipeptidyl ligase activity. Can J Biochem Cell Biol 62:516-528 (1984)
